Pathway figure: Metabolomics Applied to Islet Nutrient Sensing Mechanisms
Paper: Metabolomics Applied to Islet Nutrient Sensing Mechanisms. Mette V. Jensen, et al. Diabetes Obes Metab. ;19(Suppl 1):90-94. PMC5929146, F1
Possible Homo sapiens genes, matched automatically to the figure's text: PC, CIC, IDH1

Caption: In addition to the classical pathway involving glycolytic and oxidative metabolism of glucose to increase ATP:ADP ratio and inhibit KATP channels, our recent metabolomics studies identify two pathways that play complementary roles. First, anaplerotic metabolism of glucose via pyruvate carboxylase (PC) rather than pyruvate dehydrogenase (PDH) creates excess TCA cycle intermediates that leave mitochondria in the form of citrate and isocitrate via the citrate/isocitrate carrier (CIC). Isocitrate engages with the cytosolic, NADP-dependent isoform of isocitrate dehydrogenase (IDH1) to form NADPH and reduce glutathione, leading to reduction and activation of the deSUMOylase enzyme SENP1. In addition, metabolism of glucose via the pentose shunt enzymes glucose-6-phosphate dehydrogenase (G6PDH) and 6-phosphogluconate dehydrogenase (6PGDH) contributes to nucleotide synthesis, particularly the conversion of IMP to S-AMP via adenylosuccinate synthase (ADSS). S-AMP also stimulates insulin secretion in a SENP1-dependent manner. Figure modified from reference and used with permission.
